# FYN-MAPT complex

Organism: Homo sapiens
Source: CORUM
Cell line: human neuroblastoma cells (SH-SY5Y)
Purification: coimmunoprecipitation; far western blotting; western blot
Reference: PMID 9763511

A proline rich sequence in the amino terminus of TAU/MAPT interacts with the SH3 domains of FYN. Fyn-dependent tyrosine phosphorylation of tau was identified. An interaction between TAU and FYN may serve as a mechanism by which extracellular signals influence the spatial distribution of microtubules. The tyrosine phosphorylation of TAU by FYN may also have a role in neuropathogenesis, as FYN is upregulated in Alzheimer's disease (PMID: 9763511).

Subunits (2):
- FYN (FYN proto-oncogene, Src family tyrosine kinase): Tyrosine-protein kinase Fyn
- MAPT (microtubule associated protein tau): Microtubule-associated protein tau

Synonyms: FYN-TAU complex
Functions: microtubule associated complex; protein phosphorylation; tau protein binding; protein tyrosine kinase binding
Disease: MAPT is involved in Alzheimer Disease.
Drugs: Flortaucipir F 18 is the only approved PET tracer compound for the visualisation of tau aggregation (PMID: 37330290). It binds to paired helical filaments of tau in aging and Alzheimer's disease (PMID: 30704514).
